EC 4.1.1.72: branched-chain-2-oxoacid decarboxylase (BRENDA) (part 2 of 2)
Reaction: (3S)-3-methyl-2-oxopentanoate = 2-methylbutanal + CO2

Milne, N.; Van Maris, A.; Pronk, J.; Daran, J. Comparative assessment of native and heterologous 2-oxo acid decarboxylases for application in isobutanol production by Saccharomyces cerevisiae (2015), Biotechnol. Biofuels, 8, 204.
Organisms: Lactococcus lactis, Lactococcus lactis B1157
Protein: kdcA (Q6QBS4) [Lactococcus lactis, Lactococcus lactis B1157]
Substrates and products: 2-oxobutanoate -> propanal + CO2 [Lactococcus lactis]; 2-oxoisocaproate -> 3-methylbutanal + CO2 [Lactococcus lactis, Lactococcus lactis B1157]; 2-oxoisovalerate -> 2-methylpropanal + CO2 [Lactococcus lactis, Lactococcus lactis B1157]; 2-oxomethylvalerate -> pentanal + CO2 [Lactococcus lactis]; 2-oxopentanoate -> butanal + CO2 [Lactococcus lactis]; 4-methylthio-2-oxobutanoate -> 3-methylthiopropanal + CO2 [Lactococcus lactis, Lactococcus lactis B1157]; Phenylpyruvate -> Phenylacetaldehyde + CO2 [Lactococcus lactis, Lactococcus lactis B1157]; pyruvate -> acetaldehyde + CO2 [Lactococcus lactis, Lactococcus lactis B1157]
KM: 0.2 mM for phenylpyruvate (Hill coefficient 1.0, pH 7.0, 30°C) [Lactococcus lactis]; 0.57 mM for 2-oxoisocaproate (Hill coefficient 1.0, pH 7.0, 30°C) [Lactococcus lactis]; 1.43 mM for 4-methylthio-2-oxobutanoate (Hill coefficient 1.1, pH 7.0, 30°C) [Lactococcus lactis]; 1.44 mM for 2-oxopentanoate (Hill coefficient 1.1, pH 7.0, 30°C) [Lactococcus lactis]; 3.49 mM for 2-oxomethylvalerate (Hill coefficient 0.8, pH 7.0, 30°C) [Lactococcus lactis]; 5.58 mM for 2-oxobutanoate (Hill coefficient 1.1, pH 7.0, 30°C) [Lactococcus lactis]; 8.31 mM for 2-oxoisovalerate (Hill coefficient 0.9, pH 7.0, 30°C) [Lactococcus lactis]; 33 mM for pyruvate (Hill coefficient 1.2, pH 7.0, 30°C) [Lactococcus lactis]
Cloning: expression in Saccharomyces cerevisiae, in a decarboxylase-negative pdc1Delta,pdc5Delta, pdc6Delta, aro10Delta background [Lactococcus lactis]
Application: synthesis (comparison of relevant properties for isobutanol production of Saccharomyces cerevisiae Aro10 and Lactococcus lactis KivD and KdcA genes. Activity in cell extracts reveals a superior Vmax/Km ratio of KdcA for alpha-ketoisovalerate and a wide range of linear and branched-chain 2-oxo acids. KdcA also shows the highest activity with pyruvate which, in engineered strains, can contribute to formation of ethanol as a by-product. During oxygen-limited incubation in the presence of glucose, strains expressing kdcA or kivD show a ca. twofold higher in vivo rate of conversion of alpha-ketoisovalerate into isobutanol than an Aro10-expressing strain. Cell extracts from cultures grown on different nitrogen sources reveal increased activity of constitutively expressed KdcA after growth on both valine and phenylalanine, while KivD and Aro10 activity is only increased after growth on phenylalanine) [Lactococcus lactis]
Names used: KdcA [Lactococcus lactis]

Dickinson, J.R.; Lanterman, M.M.; Danner, D.J.; Pearson, B.M.; Sanz, P.; Harrison, S.J.; Hewlins, M.J. A 13C nuclear magnetic resonance investigation of the metabolism of leucine to isoamyl alcohol in Saccharomyces cerevisiae (1997), J. Biol. Chem., 272, 26871-26878.
Organisms: Saccharomyces cerevisiae
Protein: THI3 (Q07471)
Function: physiological function (pyruvate decarboxylase-like enzyme YDL080c appears to be the major route of decarboxylation of alpha-ketoisocaproate to isoamyl alcohol although at least one other unidentified decarboxylase can substitute to a minor extent)
Names used: THI3; thiamine metabolism regulatory protein; YDL080c

Dickinson, J.R.; Harrison, S.J.; Dickinson, J.A.; Hewlins, M.J. An investigation of the metabolism of isoleucine to active amyl alcohol in Saccharomyces cerevisiae (2000), J. Biol. Chem., 275, 10937-10942.
Organisms: Saccharomyces cerevisiae
Protein: THI3 (Q07471)
Function: physiological function (metabolic routes between isoleucine and active amyl alcohol all involve the initial decarboxylation of isoleucine to 2-oxo-3-methylvalerate and subsequent decarboxylation to 2-methylbutanoate. One of the decarboxylases encoded by PDC1, PDC5, PDC6, YDL080c, or YDR380w must be present to allow yeast to utilize 2-oxo-3-methylvalerate. Any one of this family of decarboxylases is sufficient to allow the catabolism of isoleucine to active amyl alcohol); physiological function (metabolic routes between isoleucine and active amyl alcohol all involve the initial decarboxylation of isoleucine to 2-oxo-3-methylvalerate and subsequent decarboxylation to 2-methylbutanoate. One of the decarboxylases encoded by PDC1, PDC5, PDC6, YDL080c, or YDR380w must be present to allow yeast to utilize 2-oxo-3-methylvalerate. Any one of this family of decarboxylases is sufficient to allow the catabolism of isoleucine to active amyl alcohol. In leucine catabolism, the enzyme encoded by YDL080c is solely responsible for the decarboxylation of alpha-ketoisocaproate, whereas in valine catabolism any one of the isozymes of pyruvate decarboxylase will decarboxylate 2-oxoisovalerate)
Names used: THI3; YDL080c

Beigi, M.; Gauchenova, E.; Walter, L.; Waltzer, S.; Bonina, F.; Stillger, T.; Rother, D.; Pohl, M.; Mueller, M. Regio- and stereoselective aliphatic-aromatic cross-benzoin reaction enzymatic divergent catalysis (2016), Chemistry, 22, 13999-14005 .
Organisms: Lactococcus lactis
Substrates and products: 3,5-dimethoxybenzaldehyde + 2-oxopropanoic acid -> (1R)-1-(3,5-dimethoxyphenyl)-1-hydroxypropan-2-one + CO2; 3-formylbenzonitrile + 2-oxobutanoic acid -> 3-[(1R)-1-hydroxy-2-oxobutyl]benzonitrile; enzyme additionallly catalyzes the asymmetric synthesis of chiral 2-hydroxy ketones with high stereochemical purity
Application: synthesis (use of the enzyme for catalytic asymmetric synthesis of (R)-phenylacetylcarbinol derivatives)
Names used: KdcA

Sutiono, S.; Carsten, J.; Sieber, V. Structure-guided engineering of alpha-keto acid decarboxylase for the production of higher alcohols at elevated temperature (2018), ChemSusChem, 11, 3335-3344 .
Organisms: Lactococcus lactis
Protein: kdcA (Q6QBS4)
Substrates and products: 3-methyl-2-oxobutanoate -> 2-methylpropanal + CO2
KM: 2.6 mM for 3-methyl-2-oxobutanoate (mutant V461I/A290M/Q252N/D306G/E316R/F388Y/I404C, pH 6.5, 30°C); 5.1 mM for 3-methyl-2-oxobutanoate (wild-type, pH 6.5, 30°C); 5.2 mM for 3-methyl-2-oxobutanoate (mutant V461I/A290M/Q252N/D306G/E316R/F388Y/L434C/M290C, pH 6.5, 30°C); 5.6 mM for 3-methyl-2-oxobutanoate (mutant V461I, pH 6.5, 30°C); 6.6 mM for 3-methyl-2-oxobutanoate (mutant V461I/A290M/Q252N/D306G/E316R/F388Y/L434C/M290V, pH 6.5, 30°C); 8.6 mM for 3-methyl-2-oxobutanoate (mutant A290M/Q252N/D306G/E316R/F388Y/L434C, pH 6.5, 30°C); 9.3 mM for 3-methyl-2-oxobutanoate (mutant V461I/A290M, pH 6.5, 30°C); 14.6 mM for 3-methyl-2-oxobutanoate (mutant V461I/A290M/Q252N/D306G/E316R/F388Y, pH 6.5, 30°C)
kcat: 5.2 s-1 for 3-methyl-2-oxobutanoate (mutant V461I/A290M/Q252N/D306G/E316R/F388Y/I404C, pH 6.5, 30°C); 43 s-1 for 3-methyl-2-oxobutanoate (mutant V461I/A290M/Q252N/D306G/E316R/F388Y/L434C/M290V, pH 6.5, 30°C); 69 s-1 for 3-methyl-2-oxobutanoate (mutant V461I/A290M/Q252N/D306G/E316R/F388Y/L434C/M290C, pH 6.5, 30°C); 95 s-1 for 3-methyl-2-oxobutanoate (mutant A290M/Q252N/D306G/E316R/F388Y/L434C, pH 6.5, 30°C); 118 s-1 for 3-methyl-2-oxobutanoate (mutant V461I/A290M, pH 6.5, 30°C); 120 s-1 for 3-methyl-2-oxobutanoate (mutant V461I, pH 6.5, 30°C); 145 s-1 for 3-methyl-2-oxobutanoate (wild-type, pH 6.5, 30°C); 149 s-1 for 3-methyl-2-oxobutanoate (mutant V461I/A290M/Q252N/D306G/E316R/F388Y, pH 6.5, 30°C)
Variants: V461I (3.3 degrees increase in thermostability compared to wild-type); V461I/A290M (increase in thermostability compared to wild-type); V461I/A290M/Q252N/D306G/E316R/F388Y (increase in thermostability compared to wild-type); V461I/A290M/Q252N/D306G/E316R/F388Y/I404C (increase in thermostability compared to wild-type); V461I/A290M/Q252N/D306G/E316R/F388Y/L434C (increase in thermostability compared to wild-type); V461I/A290M/Q252N/D306G/E316R/F388Y/L434C/M290C (greater than 400fold improvement of half-life at 70°C and greater than 600fold increase in process stability in the presence of 4% isobutanol at 50°C); V461I/A290M/Q252N/D306G/E316R/F388Y/L434C/M290V (increase in thermostability compared to wild-type)
Thermal stability: 61 °C (wild-type, melting temperature); 64 °C (mutant V461I, melting temperature); 66.5 °C (mutant V461I/A290M, melting temperature); 70.5 °C (mutant V461I/A290M/Q252N/D306G/E316R/F388Y, melting temperature); 74.5 °C (mutant V461I/A290M/Q252N/D306G/E316R/F388Y/L434C, melting temperature); 74.5 °C (mutant V461I/A290M/Q252N/D306G/E316R/F388Y/L434C/M290C, melting temperature); 74.5 °C (mutant V461I/A290M/Q252N/D306G/E316R/F388Y/L434C/M290V, melting temperature); 75.5 °C (mutant V461I/A290M/Q252N/D306G/E316R/F388Y/I404C, melting temperature)
Names used: KdcA

Heath, C.; Jeffries, A.; Hough, D.; Danson, M. Discovery of the catalytic function of a putative 2-oxoacid dehydrogenase multienzyme complex in the thermophilic archaeon Thermoplasma acidophilum (2004), FEBS Lett., 577, 523-527 .
Organisms: Thermoplasma acidophilum
Protein: Ta1437 (Q9HIA4), Ta1438 (Q9HIA3) (Q9HIA4: chain E1-beta, Q9HIA3: chain E1-alpha)
Substrates and products: 3-methyl-2-oxobutanoate -> 2-methylpropanal + CO2; 3-methyl-2-oxopentanoate -> 2-methylbutanal + CO2; 4-methyl-2-oxopentanoate -> 4-methylbutanal + CO2; no activity with 2-oxoglutarate; pyruvate -> acetaldehyde + CO2
Cofactors: thiamine diphosphate (required)
KM: 0.027 mM for 3-methyl-2-oxobutanoate (pH 7.0, 55°C); 0.042 mM for 4-methyl-2-oxopentanoate (pH 7.0, 55°C); 0.1 mM for 3-methyl-2-oxopentanoate (pH 7.0, 55°C); 0.6 mM for pyruvate (pH 7.0, 55°C)
kcat: 0.09 s-1 for pyruvate (pH 7.0, 55°C); 0.17 s-1 for 4-methyl-2-oxopentanoate (pH 7.0, 55°C); 0.3 s-1 for 3-methyl-2-oxobutanoate (pH 7.0, 55°C); 0.5 s-1 for 3-methyl-2-oxopentanoate (pH 7.0, 55°C)
kcat/KM: 0.15 mM-1 s-1 for pyruvate (pH 7.0, 55°C); 4 mM-1 s-1 for 4-methyl-2-oxopentanoate (pH 7.0, 55°C); 5 mM-1 s-1 for 3-methyl-2-oxopentanoate (pH 7.0, 55°C); 11 mM-1 s-1 for 3-methyl-2-oxobutanoate (pH 7.0, 55°C)
Subunits: tetramer (2 * 43000 (alpha) + 2 * 37000 (beta), SDS-PAGE)
Molecular weight: 165000 Da (gel filtration)
pH optimum: 7 (assay at)
Temperature optimum: 55 °C (assay at)
Cloning: expression in Escherichia coli

Chen, X.; Xu, J.; Yang, L.; Yuan, Z.; Xiao, S.; Zhang, Y.; Liang, C.; He, M.; Guo, Y. Production of C4 and C5 branched-chain alcohols by engineered Escherichia coli (2015), J. Ind. Microbiol. Biotechnol., 42, 1473-1479 .
Organisms: Lactococcus lactis subsp. lactis, Lactococcus lactis subsp. lactis CICC 6246
Application: synthesis (expression of branched-chain 2-oxoacid decarboxylase gene from Lactococcus lactis subsp. lactis CICC 6246 and alcohol dehydrogenase gene from Zymomonas mobilis CICC 41465 in Escherichia coli. Upon incubation in LB medium, much more 3-methyl-1-butanol (104 mg/l) than isobutanol (24 mg/l) is produced. In 5 g/l glucose-containing medium, 156 and 161 mg/l isobutanol and 3-methyl-1-butanol, respectively, is produced) [Lactococcus lactis subsp. lactis]